Reaction: 2-dodecanoyl-sn-glycero-3-phosphoethanolamine [side 1] = 2-dodecanoyl-sn-glycero-3-phosphoethanolamine [side 2]
Mass and charge balanced. Transport between compartments.

The same reaction in each source database:
- BiGG: 2-Acyl-sn-glycero-3-phosphoethanolamine (n-C12:0) [cytosol] = 2-Acyl-sn-glycero-3-phosphoethanolamine (n-C12:0) [periplasm]

Names: 2-Acyl-sn-glycero-3-phosphoethanolamine (n-C12:0) transporter via facilitated diffusion (periplasm)

Source identifiers: BiGG 2AGPE120tipp
MetaNetX MNXR94750
